Target: TMEM19
Organism: Homo sapiens
Identifier: Q96HH6
Protein name: Transmembrane protein 19

Regulation collected from pathway and interaction resources:
1. AR (Androgen receptor) regulates transcription of TMEM19 [HTRIdb; PMID 20610535]
2. Binding partners, no direction known: BSCL2 [HPRD, IntAct, SPIKE; PMID 16189514, 25416956, 31515488]; BSCL2 [HuRI, IntAct; PMID 32296183]

Intercellular roles and location: transmembrane